A KEGG ortholog group

[Pathways]
  HIF-1 signaling pathway (map04066)

[Functional classification]
  KEGG Orthology (KO) > Brite Hierarchies > Protein families: metabolism > Peptidases and inhibitors
  Peptidases and inhibitors > Peptidase inhibitors > Family I35: timp family

Name of this ortholog: metalloproteinase inhibitor 1
KEGG ortholog K16451
Symbol: TIMP1

[Genes in model organisms]
  Homo sapiens (human): TIMP1
  Mus musculus (house mouse): Timp1
  Rattus norvegicus (rat): Timp1

[Cross-references]
  GO: 0008191

[References]
  Docherty AJ et al. Sequence of human tissue inhibitor of metalloproteinases and its identity to erythroid-potentiating activity. Nature 318:66-9 (1985) PMID:3903517
  Murphy G and Docherty AJ. The matrix metalloproteinases and their inhibitors. Am J Respir Cell Mol Biol 7:120-5 (1992) PMID:1497900
